One subsystem of Bordbar2011_TissueSpecific-Myocyte_MetablicNetwork (BioModels MODEL1111070002), a genome-scale metabolic model of Homo sapiens: 32 reactions and 41 genes.

1. carbamoyl-phosphate synthase (glutamine-hydrolysing), EC 6.3.5.5
   2 ATP + L-Glutamine + H2O + Bicarbonate → 2 ADP + Carbamoyl phosphate + L-Glutamate + 2 H+ + Phosphate  (cytoplasm)
   Genes: NM_004341.3

2. aspartate carbamoyltransferase (reversible)
   L-Aspartate + Carbamoyl phosphate ⇌ N-Carbamoyl-L-aspartate + H+ + Phosphate  (cytoplasm)
   Genes: NM_004341.3

3. dihydroorotase, EC 3.5.2.3
   (S)-Dihydroorotate + H2O ⇌ N-Carbamoyl-L-aspartate + H+  (cytoplasm)
   Genes: NM_004341.3

4. cytidylate kinase (CMP), EC 2.7.4.14, 2.7.4.25
   ATP + CMP ⇌ ADP + CDP  (cytoplasm)
   Genes: NM_016308.1

5. cytidylate kinase (CMP)(GTP)
   CMP + GTP ⇌ CDP + GDP  (cytoplasm)

6. nucleoside-diphosphate kinase (ATP:CDP), EC 2.7.4.6
   ATP + CDP ⇌ ADP + CTP  (cytoplasm)
   Genes: (NM_001018138.1 and NM_198175.1) or (NM_000269.2 and NM_001018137.1) or NM_013330.3 or NM_197972.1 or (NM_000269.2 and NM_002512.2) or (NM_001018139.1 and NM_198175.1) or (NM_000269.2 and NM_001018139.1) or (NM_002512.2 and NM_198175.1) or (NM_000269.2 and NM_001018138.1) or (NM_001018137.1 and NM_198175.1) or NM_005793.3 or NM_002513.2

7. ribonucleoside-diphosphate reductase (CDP), EC 1.17.4.1
   CDP + Reduced thioredoxin → dCDP + H2O + Oxidized thioredoxin  (cytoplasm)
   Genes: (NM_001033.2 and NM_001034.1) and NM_003329.2

8. nucleoside-diphosphatase (dCDP), EC 3.6.1.12, 3.6.1.6
   dCDP + H2O → dCMP + H+ + Phosphate  (cytoplasm)
   Genes: NM_004901.1

9. dCMP deaminase
   dCMP + H+ + H2O → dUMP + Ammonium  (cytoplasm)
   Genes: NM_001012732.1 or NM_001921.2

10. thymidylate synthase
   dUMP + 5,10-Methylenetetrahydrofolate ⇌ 7,8-Dihydrofolate + dTMP  (cytoplasm)
   Genes: NM_001071.1

11. dTMP kinase, EC 2.7.4.12, 2.7.4.13, 2.7.4.9
   ATP + dTMP ⇌ ADP + dTDP  (cytoplasm)
   Genes: NM_012145.2

12. nucleoside-diphosphate kinase (ATP:dTDP), EC 2.7.4.6
   ATP + dTDP ⇌ ADP + dTTP  (cytoplasm)
   Genes: (NM_000269.2 and NM_001018138.1) or (NM_001018137.1 and NM_198175.1) or NM_013330.3 or NM_005793.3 or NM_197972.1 or NM_002513.2 or (NM_001018138.1 and NM_198175.1) or (NM_000269.2 and NM_001018137.1) or (NM_002512.2 and NM_198175.1) or (NM_000269.2 and NM_002512.2) or (NM_001018139.1 and NM_198175.1) or (NM_000269.2 and NM_001018139.1)

13. nucleoside-diphosphate kinase (ATP:dCDP), EC 2.7.4.6
   ATP + dCDP ⇌ ADP + dCTP  (cytoplasm)
   Genes: (NM_001018137.1 and NM_198175.1) or (NM_000269.2 and NM_001018137.1) or NM_005793.3 or NM_197972.1 or (NM_001018138.1 and NM_198175.1) or (NM_000269.2 and NM_001018138.1) or (NM_002512.2 and NM_198175.1) or (NM_000269.2 and NM_002512.2) or (NM_001018139.1 and NM_198175.1) or (NM_000269.2 and NM_001018139.1) or NM_013330.3 or NM_002513.2

14. thioredoxin reductase (NADPH)
   H+ + NADPH + Oxidized thioredoxin ⇌ NADP+ + Reduced thioredoxin  (cytoplasm)
   Genes: NM_182729.1 or NM_182742.1 or NM_001093771.1 or NM_003330.2 or NM_182743.1

15. ribonucleoside-diphosphate reductase (UDP), EC 1.17.4.1
   Reduced thioredoxin + UDP → dUDP + H2O + Oxidized thioredoxin  (cytoplasm)
   Genes: (NM_001033.2 and NM_001034.1) and NM_003329.2

16. nucleoside-diphosphatase (dUDP), EC 3.6.1.23
   dUDP + H2O → dUMP + H+ + Phosphate  (cytoplasm)
   Genes: NM_001948.3 or NM_001025249.1 or NM_001025248.1

17. nucleoside-diphosphate kinase (ATP:dUDP), EC 2.7.4.6
   ATP + dUDP ⇌ ADP + dUTP  (cytoplasm)
   Genes: (NM_001018138.1 and NM_198175.1) or (NM_000269.2 and NM_001018137.1) or (NM_000269.2 and NM_001018139.1) or NM_005793.3 or (NM_002512.2 and NM_198175.1) or (NM_000269.2 and NM_002512.2) or (NM_001018139.1 and NM_198175.1) or NM_013330.3 or NM_002513.2 or (NM_000269.2 and NM_001018138.1) or (NM_001018137.1 and NM_198175.1) or NM_197972.1

18. deoxycytidine deaminase, EC 3.5.4.5
   Deoxycytidine + H+ + H2O → Deoxyuridine + Ammonium  (cytoplasm)
   Genes: NM_001785.2 or NM_020661.1

19. deoxyuridine kinase (ATP:Deoxyuridine), EC 2.7.1.145, 2.7.1.21
   ATP + Deoxyuridine → ADP + dUMP + H+  (cytoplasm)
   Genes: NM_003258.1

20. dihydroorotate dehydrogenase (mitochondrial)
   (S)-Dihydroorotate [cytoplasm] + Ubiquinone-10 [mitochondrion] ⇌ Orotate [cytoplasm] + Ubiquinol-10 [mitochondrion]
   Genes: NM_001025193.1

21. orotate phosphoribosyltransferase, EC 2.4.2.10
   Orotidine 5'-phosphate + Diphosphate ⇌ Orotate + 5-Phospho-alpha-D-ribose 1-diphosphate  (cytoplasm)
   Genes: NM_000373.1

22. nucleoside-diphosphate kinase (ATP:UDP), EC 2.7.4.6
   ATP + UDP ⇌ ADP + UTP  (cytoplasm)
   Genes: (NM_000269.2 and NM_002512.2) or (NM_001018139.1 and NM_198175.1) or NM_005793.3 or (NM_002512.2 and NM_198175.1) or (NM_000269.2 and NM_001018138.1) or (NM_001018137.1 and NM_198175.1) or (NM_000269.2 and NM_001018139.1) or NM_013330.3 or NM_002513.2 or (NM_001018138.1 and NM_198175.1) or (NM_000269.2 and NM_001018137.1) or NM_197972.1

23. CTP synthase (NH3), EC 6.3.4.2
   ATP + Ammonium + UTP → ADP + CTP + 2 H+ + Phosphate  (cytoplasm)
   Genes: NM_001905.1

24. CTP synthase (glutamine), EC 6.3.4.2
   ATP + L-Glutamine + H2O + UTP → ADP + CTP + L-Glutamate + 2 H+ + Phosphate  (cytoplasm)
   Genes: NM_175859.1 or NM_019857.3

25. 5'-nucleotidase (CMP), EC 3.1.3.5, 3.1.3.91
   CMP + H2O → Cytidine + Phosphate  (cytoplasm)
   Genes: NM_016489.11 or NM_001002009.1 or NM_001002010.1

26. cytidine deaminase, EC 3.5.4.5
   Cytidine + H+ + H2O → Ammonium + Uridine  (cytoplasm)
   Genes: NM_001785.2 or NM_020661.1

27. uridine kinase (ATP:Uridine), EC 2.7.1.213, 2.7.1.48
   ATP + Uridine → ADP + H+ + UMP  (cytoplasm)
   Genes: NM_012474.3 or NM_031432.1

28. 5'-nucleotidase (UMP), EC 3.1.3.5
   H2O + UMP → Phosphate + Uridine  (cytoplasm)
   Genes: NM_016489.11 or NM_001002009.1 or NM_001002010.1

29. uridine kinase (GTP:Uridine), EC 2.7.1.48
   GTP + Uridine → GDP + H+ + UMP  (cytoplasm)
   Genes: NM_012474.3 or NM_031432.1

30. UMP kinase, EC 2.7.4.14, 2.7.4.22, 2.7.4.4
   ATP + UMP ⇌ ADP + UDP  (cytoplasm)
   Genes: NM_016308.1

31. cytidine kinase (ATP), EC 2.7.1.213, 2.7.1.48
   ATP + Cytidine → ADP + CMP + H+  (cytoplasm)
   Genes: NM_031432.1 or NM_012474.3

32. orotidine-5'-phosphate decarboxylase, EC 4.1.1.23
   H+ + Orotidine 5'-phosphate → CO2 + UMP  (cytoplasm)
   Genes: NM_000373.1

Genes: NM_004341.3, NM_001905.1, NM_175859.1, NM_019857.3, NM_001785.2, NM_020661.1, NM_031432.1, NM_012474.3, NM_016308.1, NM_001012732.1, NM_001921.2, NM_001025193.1, NM_012145.2, NM_003258.1, NM_004901.1, NM_001948.3, NM_001025249.1, NM_001025248.1, NM_000269.2, NM_002512.2, NM_001018139.1, NM_198175.1, NM_005793.3, NM_001018138.1, NM_001018137.1, NM_013330.3, NM_002513.2, NM_197972.1, NM_016489.11, NM_001002009.1, NM_001002010.1, NM_000373.1, NM_001033.2, NM_001034.1, NM_003329.2, NM_001071.1, NM_182729.1, NM_182742.1, NM_001093771.1, NM_003330.2, NM_182743.1

Subsystem: Pyrimidine Metabolism